class o1 fish like odorant odorant odorant family 56
Organism: Homo sapiens
Source: GPCRdb, functional category of intercellular communication
Parent category: receptor

Members (6):
OR56A1, OR56A3, OR56A4, OR56A5, OR56B1, OR56B4